Organism: Homo sapiens
Source: CORUM
Cell line: DU145 cells, influenza virus A stimulated
Purification: coimmunoprecipitation; pull down
Reference: PMID 23449395

Subunits (6):
- TLR3 (toll like receptor 3): Toll-like receptor 3
- RIPK1 (receptor interacting serine/threonine kinase 1): Receptor-interacting serine/threonine-protein kinase 1
- CFLAR (CASP8 and FADD like apoptosis regulator): CASP8 and FADD-like apoptosis regulator
- CASP8 (caspase 8): Caspase-8
- FADD (Fas associated via death domain): FAS-associated death domain protein
- TICAM1 (TIR domain containing adaptor molecule 1): TIR domain-containing adapter molecule 1

Complex: TLR3-associated signaling complex
In untreated DU145 cells and in cells stimulated with IL-24 alone, only TRIF was associated with TLR3. Stimulation of cells by influenza A virus (hi-delNS1) resulted in the formation of this TLR3-associated signaling complex. cFLIP was absent from the complex (CORUM-ID 8679) when cells were additionally co-stimulated with IL-24 and pronounced caspase-8 activation was observed. (PMID:23449395)
Synonyms: TLR3-TRIF-RIP1-FADD-cFLIP-Casp8 complex; TLR3-TRIF-RIP1-FADD-cFLIP(L)-cFLIP(S)-Casp8 complex
Functions: pattern recognition receptor signaling pathway; toll-like receptor signaling pathway; toll-like receptor 3 signaling pathway; regulation of apoptotic process; innate immune response; defense response to virus
